One subsystem of iJN1463, a genome-scale metabolic model of Pseudomonas putida KT2440: 210 reactions and 23 genes (part 1 of 2).

- 3 hydroxy 11Z octadecenyl CoA ⇌ H2O + Trans cis octadeca 2 11 dienoyl CoA in the cytosol. 3 hydroxyacyl CoA dehydratase  3 hydroxy  11Z  octadecenyl CoA, encoded by fadB or PP_2217.
- FAD + Vaccenyl coenzyme A ⇌ FADH2 + Trans cis octadeca 2 11 dienoyl CoA in the cytosol. Acyl CoA dehydrogenase  vaccenyl CoA, encoded by fadE.
- S 3 hydroxy 9Z hexadecenyl CoA ⇌ H2O + (E)-hexadec-2-enoyl-CoA in the cytosol. 3 hydroxyacyl CoA dehydratase  3 hydroxy  9Z  hexadecenyl CoA, encoded by fadB or PP_2217.
- FAD + Hexadecenoyl-CoA (n-C16:1CoA) ⇌ FADH2 + (E)-hexadec-2-enoyl-CoA in the cytosol. Acyl CoA dehydrogenase  cis hexadec 9 enoyl CoA, encoded by fadE.
- S 3 hydroxy 7Z tetradecenyl CoA ⇌ H2O + Trans cis tetradeca 2 7 dienoyl CoA in the cytosol. 3 hydroxyacyl CoA dehydratase  3 hydroxy  7Z  tetradecenyl CoA, encoded by fadB or PP_2217.
- FAD + Tetradecenoyl-CoA (n-C14:1CoA) ⇌ FADH2 + Trans cis tetradeca 2 7 dienoyl CoA in the cytosol. Acyl CoA dehydrogenase  cis tetradec 7 enoyl CoA, encoded by fadE.
- S 3 hydroxy 5Z dodedecenyl CoA ⇌ Trans cis dodedeca 2 5 dienoyl CoA + H2O in the cytosol. 3 hydroxyacyl CoA dehydratase  3 hydroxy  5Z  dodedecenyl CoA, encoded by fadB or PP_2217.
- Cis dodedec 5 enoyl CoA + FAD ⇌ Trans cis dodedeca 2 5 dienoyl CoA + FADH2 in the cytosol. Acyl CoA dehydrogenase  cis dodedec 5 enoyl CoA  C121d5, encoded by fadE.
- S 3 hydroxy 9Z octadecenyl CoA ⇌ H2O + Trans cis octadeca 2 9 dienoyl CoA in the cytosol. 3 hydroxyacyl CoA dehydratase  3 hydroxy  9Z  octadecenyl CoA, encoded by fadB or PP_2217.
- FAD + Octadecenoyl-CoA (n-C18:1CoA) ⇌ FADH2 + Trans cis octadeca 2 9 dienoyl CoA in the cytosol. Acyl CoA dehydrogenase  acyl CoA dehydrogenase  oleicyl CoA   C181d9, encoded by fadE.
- (S)-3-Hydroxyoctanoyl-CoA ⇌ H2O + Trans-Oct-2-enoyl-CoA in the cytosol. 3-hydroxyacyl-CoA dehydratase (3-hydroxyoctanoyl-CoA) (EC 4.2.1.17, 4.2.1.74), encoded by fadB or PP_2217 or PP_2047.
- FAD + Octanoyl-CoA (n-C8:0CoA) ⇌ FADH2 + Trans-Oct-2-enoyl-CoA in the cytosol. Acyl-CoA dehydrogenase (octanoyl-CoA) (EC 1.3.99.3, 1.3.99.-, 1.3.3.6, 1.3.8.8, 1.3.8.7), encoded by fadE or PP_2048 or PP_2039.
- S 3 hydroxy 7Z hexadecenyl CoA ⇌ H2O + Trans cis hexadeca 2 7 dienoyl CoA in the cytosol. 3 hydroxyacyl CoA dehydratase  3 hydroxy  7Z  hexadecenyl CoA, encoded by fadB or PP_2217.
- FAD + Cis hexadec 7 enoyl CoA ⇌ FADH2 + Trans cis hexadeca 2 7 dienoyl CoA in the cytosol. Acyl CoA dehydrogenase  cis hexadec 7 enoyl CoA, encoded by fadE.
- 3-hydroxy-(5Z)-dodecenoyl-CoA ⇌ H2O + Trans cis tetradeca 2 5 dienoyl CoA in the cytosol. 3 hydroxyacyl CoA dehydratase  3 hydroxy  5Z  tetradecenyl CoA, encoded by fadB or PP_2217.
- FAD + Cis tetradec 5 enoyl CoATetradecenoyl CoA n C141d5CoA ⇌ FADH2 + Trans cis tetradeca 2 5 dienoyl CoA in the cytosol. Acyl CoA dehydrogenase  cis tetradec 5 enoyl CoA, encoded by fadE.
- S 3 hydroxy 6Z octadecenyl CoA ⇌ H2O + Trans cis octadeca 2 6 dienoyl CoA in the cytosol. 3 hydroxyacyl CoA dehydratase  3 hydroxy  6Z  octadecenyl CoA, encoded by fadB or PP_2217.
- FAD + Petroselenic coenzyme A ⇌ FADH2 + Trans cis octadeca 2 6 dienoyl CoA in the cytosol. Acyl CoA dehydrogenase  petroselenyl CoA, encoded by fadE.
- S 3 hydroxy 4Z hexadecenyl CoA ⇌ H2O + Trans cis hexadeca 2 4 dienoyl CoA in the cytosol. 3 hydroxyacyl CoA dehydratase  3 hydroxy  4Z  hexadecenyl CoA, encoded by fadB or PP_2217.
- FAD + Cis hexadec 4 enoyl CoA ⇌ FADH2 + Trans cis hexadeca 2 4 dienoyl CoA in the cytosol. Acyl CoA dehydrogenase  cis hexadec 4 enoyl CoA, encoded by fadE.
- S 3 hydroxy 9Z 12Z octadecedienyl CoA ⇌ H2O + Trans cis cis octadeca 2 9 12 trienoyl CoA in the cytosol. 3 hydroxyacyl CoA dehydratase  3 hydroxy  9Z 12Z  octadec dienyl CoA, encoded by fadB or PP_2217.
- FAD + Linoleic coenzyme A ⇌ FADH2 + Trans cis cis octadeca 2 9 12 trienoyl CoA in the cytosol. Acyl CoA dehydrogenase  linoleic coenzyme A, encoded by fadE.
- 3-hydroxy-(7Z,10Z)-hexadecadienoyl-CoA ⇌ H2O + Trans cis cis hexadeca 2 7 10 trienoyl CoA in the cytosol. 3 hydroxyacyl CoA dehydratase  3 hydroxy  7Z 10Z  hexadec dienyl CoA, encoded by fadB or PP_2217.
- FAD + Cis cis hexadec 7 10 dienoyl CoA ⇌ FADH2 + Trans cis cis hexadeca 2 7 10 trienoyl CoA in the cytosol. Acyl CoA dehydrogenase  cis cis hexadec 7 10 dienoyl CoA, encoded by fadE.
- S 3 hydroxy 5Z 8Z tetradecedienyl CoA ⇌ H2O + Trans cis cis tetradec 2 5 8 trienoyl CoA in the cytosol. 3 hydroxyacyl CoA dehydratase  3 hydroxy  5Z 8Z  tetradec dienyl CoA, encoded by fadB or PP_2217.
- FAD + Cis cis tetradec 5 8 dienoyl CoA ⇌ FADH2 + Trans cis cis tetradec 2 5 8 trienoyl CoA in the cytosol. Acyl CoA dehydrogenase  cis cis tetradec 5 8 dienoyl CoA, encoded by fadE.
- S 3 hydroxy 6Z dodedecenyl CoA ⇌ Trans cis dodedec 2 6 dienoyl CoA + H2O in the cytosol. 3 hydroxyacyl CoA dehydratase  3 hydroxy  6Z  dodedecenyl CoA, encoded by fadB or PP_2217.
- 3 Hydroxy 4Z decenoyl CoA ⇌ 2 trans 4 cis decadienoyl CoA + H2O in the cytosol. 3 hydroxyacyl CoA dehydratase  3 hydroxy  4Z  decenyl CoA, encoded by fadB or PP_2217.
- 2 trans 4 cis decadienoyl CoA + H+ + NADPH → Trans-Dec-2-enoyl-CoA + NADP+ in the cytosol. 2 4 dienoyl CoA reductase, encoded by fadH.
- Decanoyl-CoA (n-C10:0CoA) + FAD ⇌ Trans-Dec-2-enoyl-CoA + FADH2 in the cytosol. Acyl-CoA dehydrogenase (decanoyl-CoA) (EC 1.3.99.3), encoded by fadE or PP_2048 or PP_2039 or PP_2437.
- (S)-3-Hydroxydecanoyl-CoA ⇌ Trans-Dec-2-enoyl-CoA + H2O in the cytosol. 3-hydroxyacyl-CoA dehydratase (3-hydroxydecanoyl-CoA) (EC 4.2.1.17, 4.2.1.74), encoded by fadB or PP_2217 or PP_2047.
- 4 cis decenoyl CoA + FAD ⇌ 2 trans 4 cis decadienoyl CoA + FADH2 in the cytosol. Acyl CoA dehydrogenase  4 cis decenoyl CoA, encoded by fadE.
- (S)-3-Hydroxydodecanoyl-CoA ⇌ Trans-Dodec-2-enoyl-CoA + H2O in the cytosol. 3-hydroxyacyl-CoA dehydratase (3-hydroxydodecanoyl-CoA) (EC 4.2.1.17, 4.2.1.74), encoded by PP_2217 or fadB or PP_2047.
- Dodecanoyl-CoA (n-C12:0CoA) + FAD ⇌ Trans-Dodec-2-enoyl-CoA + FADH2 in the cytosol. Acyl-CoA dehydrogenase (dodecanoyl-CoA) (EC 1.3.99.3, 1.3.99.-, 1.3.3.6, 1.3.8.8, 1.3.8.7), encoded by fadE or PP_2048 or PP_2039 or PP_2437.
- (S)-3-Hydroxytetradecanoyl-CoA ⇌ H2O + Trans-Tetradec-2-enoyl-CoA in the cytosol. 3-hydroxyacyl-CoA dehydratase (3-hydroxytetradecanoyl-CoA) (EC 4.2.1.17, 4.2.1.74), encoded by PP_2217 or fadB or PP_2047.
- FAD + Tetradecanoyl-CoA (n-C14:0CoA) ⇌ FADH2 + Trans-Tetradec-2-enoyl-CoA in the cytosol. Acyl-CoA dehydrogenase (tetradecanoyl-CoA) (EC 1.3.99.3, 1.3.8.9, 1.3.99.-, 1.3.3.6, 1.3.8.8, 1.3.8.7), encoded by fadE or PP_2048 or PP_2039 or PP_2437.
- Cis tetradec 2 enoyl CoATetradecenoyl CoA n C141 2Z CoA ⇌ Trans-Tetradec-2-enoyl-CoA in the cytosol. Cis trans enoyl CoA isomerase  cis tetradec 2 enoyl CoA, no gene assigned.
- (S)-3-Hydroxyhexadecanoyl-CoA ⇌ H2O + Trans-Hexadec-2-enoyl-CoA in the cytosol. 3-hydroxyacyl-CoA dehydratase (3-hydroxyhexadecanoyl-CoA) (EC 4.2.1.17, 4.2.1.74), encoded by PP_2217 or fadB.
- FAD + Palmitoyl-CoA (n-C16:0CoA) ⇌ FADH2 + Trans-Hexadec-2-enoyl-CoA in the cytosol. Acyl-CoA dehydrogenase (hexadecanoyl-CoA) (EC 1.3.99.3, 1.3.8.9, 1.3.99.-, 1.3.3.6, 1.3.8.8, 1.3.8.7), encoded by fadE or PP_0368.
- (S)-3-Hydroxyoctadecanoyl-CoA ⇌ H2O + Trans-Octadec-2-enoyl-CoA in the cytosol. 3-hydroxyacyl-CoA dehydratase (3-hydroxyoctadecanoyl-CoA) (EC 4.2.1.134, 4.2.1.17), encoded by fadB or PP_2217.
- FAD + Stearoyl-CoA (n-C18:0CoA) ⇌ FADH2 + Trans-Octadec-2-enoyl-CoA in the cytosol. Acyl-CoA dehydrogenase (octadecanoyl-CoA), encoded by fadE or PP_0368.
- ATP [cytosol] + CoA [cytosol] + Decanoate (n-C10:0) [periplasm] + H+ [periplasm] → AMP [cytosol] + Decanoyl-CoA (n-C10:0CoA) [cytosol] + H+ [cytosol] + Diphosphate [cytosol]. Fatty-acid-CoA ligase (decanoate transport via vectoral Co-A coupling), encoded by (fadD-I or fadD-II) or PP_2213.
- Decanoyl-CoA (n-C10:0CoA) + H2O → CoA + Decanoate (n-C10:0) + H+ in the cytosol. Fatty-acid-CoA thioesterase (decanoate) (EC 3.1.2.2), encoded by tesB.
- ATP + CoA + Decanoate (n-C10:0) → AMP + Decanoyl-CoA (n-C10:0CoA) + Diphosphate in the cytosol. Butyrate Coenzyme A Ligase, encoded by fadD-I or fadD-II.
- ATP [cytosol] + CoA [cytosol] + Dodecanoate (n-C12:0) [periplasm] + H+ [periplasm] → AMP [cytosol] + Dodecanoyl-CoA (n-C12:0CoA) [cytosol] + H+ [cytosol] + Diphosphate [cytosol]. Fatty-acid-CoA ligase (dodecanoate transport via vectoral Co-A coupling), encoded by (fadD-I or fadD-II) or PP_2213.
- Dodecanoyl-CoA (n-C12:0CoA) + H2O → CoA + Dodecanoate (n-C12:0) + H+ in the cytosol. Fatty-acid-CoA thioesterase (dodecanoate) (EC 3.1.2.2), encoded by tesB.
- ATP + CoA + Dodecanoate (n-C12:0) → AMP + Dodecanoyl-CoA (n-C12:0CoA) + Diphosphate in the cytosol. Long-Chain-Fatty-Acid Coenzyme A Ligase, encoded by fadD-I or fadD-II.
- ATP [cytosol] + CoA [cytosol] + H+ [periplasm] + Tetradecanoate (n-C14:0) [periplasm] → AMP [cytosol] + H+ [cytosol] + Diphosphate [cytosol] + Tetradecanoyl-CoA (n-C14:0CoA) [cytosol]. Fatty-acid-CoA ligase (tetradecanoate transport via vectoral Co-A coupling), encoded by (fadD-I or fadD-II) or PP_2213.
- H2O + Tetradecanoyl-CoA (n-C14:0CoA) → CoA + H+ + Tetradecanoate (n-C14:0) in the cytosol. Fatty-acid-CoA thioesterase (tetradecanoate) (EC 3.1.2.2), encoded by tesB.
- ATP + CoA + Tetradecanoate (n-C14:0) → AMP + Diphosphate + Tetradecanoyl-CoA (n-C14:0CoA) in the cytosol. Fatty acid  CoA ligase  tetradecanoate, encoded by fadD-I or fadD-II.
- ATP [cytosol] + CoA [cytosol] + H+ [periplasm] + Tetradecenoate (n-C14:1) [periplasm] → AMP [cytosol] + H+ [cytosol] + Diphosphate [cytosol] + Tetradecenoyl-CoA (n-C14:1CoA) [cytosol]. Fatty-acid-CoA ligase (tetradecenoate transport via vectoral Co-A coupling), encoded by (fadD-I or fadD-II) or PP_2213.
- H2O + Tetradecenoyl-CoA (n-C14:1CoA) → CoA + H+ + Tetradecenoate (n-C14:1) in the cytosol. Fatty-acid-CoA thioesterase (tetradecenoate), encoded by tesB.
- ATP + CoA + Tetradecenoate (n-C14:1) → AMP + Diphosphate + Tetradecenoyl-CoA (n-C14:1CoA) in the cytosol. Fatty acid  CoA ligase  tetradecenoate (EC 6.2.1.3), encoded by fadD-I or fadD-II.
- Tetradecenoyl-CoA (n-C14:1CoA) → Trans-Tetradec-2-enoyl-CoA in the cytosol. 3-cis-2-trans-enoyl-CoA isomerase (EC 5.3.3.8), encoded by fadB.
- ATP [cytosol] + CoA [cytosol] + H+ [periplasm] + Hexadecanoate (n-C16:0) [periplasm] → AMP [cytosol] + H+ [cytosol] + Palmitoyl-CoA (n-C16:0CoA) [cytosol] + Diphosphate [cytosol]. Fatty-acid-CoA ligase (hexadecanoate transport via vectoral Co-A coupling), encoded by (fadD-I or fadD-II) or PP_2213.
- H2O + Palmitoyl-CoA (n-C16:0CoA) → CoA + H+ + Hexadecanoate (n-C16:0) in the cytosol. Fatty-acid-CoA thioesterase (hexadecanoate) (EC 3.1.2.22, 3.1.2.2), encoded by estP or tesB.
- ATP + CoA + Hexadecanoate (n-C16:0) → AMP + Palmitoyl-CoA (n-C16:0CoA) + Diphosphate in the cytosol. Fatty acid  CoA ligase  hexadecanoate (EC 6.2.1.3), encoded by fadD-I or fadD-II.
- ATP [cytosol] + CoA [cytosol] + H+ [periplasm] + Hexadecenoate (n-C16:1) [periplasm] → AMP [cytosol] + H+ [cytosol] + Hexadecenoyl-CoA (n-C16:1CoA) [cytosol] + Diphosphate [cytosol]. Fatty-acid-CoA ligase (hexadecenoate transport via vectoral Co-A coupling), encoded by (fadD-I or fadD-II) or PP_2213.
- H2O + Hexadecenoyl-CoA (n-C16:1CoA) → CoA + H+ + Hexadecenoate (n-C16:1) in the cytosol. Fatty-acid-CoA thioesterase (hexadecenoate), encoded by tesB.
- ATP + CoA + Hexadecenoate (n-C16:1) → AMP + Hexadecenoyl-CoA (n-C16:1CoA) + Diphosphate in the cytosol. Fatty acid  CoA ligase  hexadecenoate, encoded by fadD-I or fadD-II.
- Hexadecenoyl-CoA (n-C16:1CoA) → Trans-Hexadec-2-enoyl-CoA in the cytosol. 3-cis-2-trans-enoyl-CoA isomerase (EC 5.3.3.8), encoded by fadB.
- ATP [cytosol] + CoA [cytosol] + H+ [periplasm] + Octadecanoate (n-C18:0) [periplasm] → AMP [cytosol] + H+ [cytosol] + Diphosphate [cytosol] + Stearoyl-CoA (n-C18:0CoA) [cytosol]. Fatty-acid-CoA ligase (octadecanoate transport via vectoral Co-A coupling), encoded by (fadD-I or fadD-II) or PP_2213.
- H2O + Stearoyl-CoA (n-C18:0CoA) → CoA + H+ + Octadecanoate (n-C18:0) in the cytosol. Fatty-acid-CoA thioesterase (octadecanoate) (EC 3.1.2.2), encoded by tesB.
- ATP + CoA + Octadecanoate (n-C18:0) → AMP + Diphosphate + Stearoyl-CoA (n-C18:0CoA) in the cytosol. Fatty acid  CoA ligase  octadecanoate (EC 6.2.1.3), encoded by fadD-I or fadD-II.
- ATP [cytosol] + CoA [cytosol] + H+ [periplasm] + Vaccenic acid [periplasm] → AMP [cytosol] + H+ [cytosol] + Diphosphate [cytosol] + Vaccenyl coenzyme A [cytosol]. Fatty acid CoA ligase  octadecenoate transport via vectoral Co A coupling, encoded by (fadD-I or fadD-II) or PP_2213.
- H2O + Vaccenyl coenzyme A → CoA + H+ + Vaccenic acid in the cytosol. Palmitoyl Coenzyme A Hydrolase, encoded by tesB.
- ATP + CoA + Vaccenic acid → AMP + Diphosphate + Vaccenyl coenzyme A in the cytosol. Fatty-acid--CoA ligase, encoded by fadD-I or fadD-II.
- ATP [cytosol] + CoA [cytosol] + H+ [periplasm] + Petroselaidic acid [periplasm] → AMP [cytosol] + H+ [cytosol] + Diphosphate [cytosol] + Petroselenic coenzyme A [cytosol]. Fatty acid CoA ligase  petroselenic acid transport via vectoral Co A coupling, encoded by (fadD-I or fadD-II) or PP_2213.
- ATP [cytosol] + CoA [cytosol] + H+ [periplasm] + Octadecenoate (n-C18:1) [periplasm] → AMP [cytosol] + H+ [cytosol] + Octadecenoyl-CoA (n-C18:1CoA) [cytosol] + Diphosphate [cytosol]. Fatty-acid-CoA ligase (octadecenoate transport via vectoral Co-A coupling), encoded by (fadD-I or fadD-II) or PP_2213.
- H2O + Octadecenoyl-CoA (n-C18:1CoA) → CoA + H+ + Octadecenoate (n-C18:1) in the cytosol. Fatty-acid-CoA thioesterase (octadecenoate), encoded by tesB.
- ATP + CoA + Octadecenoate (n-C18:1) → AMP + Octadecenoyl-CoA (n-C18:1CoA) + Diphosphate in the cytosol. Fatty acid  CoA ligase  octadecenoate, encoded by fadD-I or fadD-II.
- Octadecenoyl-CoA (n-C18:1CoA) → Trans-Octadec-2-enoyl-CoA in the cytosol. 3-cis-2-trans-enoyl-CoA isomerase (EC 5.3.3.8), encoded by fadB.
- ATP [cytosol] + CoA [cytosol] + H+ [periplasm] + Linoleic acid (all cis C18:2) n-6 [periplasm] → AMP [cytosol] + H+ [cytosol] + Linoleic coenzyme A [cytosol] + Diphosphate [cytosol]. Fatty acid CoA ligase  linoleic acid transport via vectoral Co A coupling, encoded by (fadD-I or fadD-II) or PP_2213.
- H2O + Linoleic coenzyme A → CoA + H+ + Linoleic acid (all cis C18:2) n-6 in the cytosol. Linoleoyl-CoA hydrolase (18:2(9Z,12Z)) (EC 3.1.2.2), encoded by tesB.
- ATP + CoA + Linoleic acid (all cis C18:2) n-6 → AMP + Linoleic coenzyme A + Diphosphate in the cytosol. Linoleic acid:CoA ligase (AMP-forming) (EC 6.2.1.3), encoded by fadD-I or fadD-II.
- ATP [cytosol] + CoA [cytosol] + H+ [periplasm] + Pentanoate [periplasm] → AMP [cytosol] + H+ [cytosol] + Diphosphate [cytosol] + Pentanoyl-CoA [cytosol]. Fatty-acid--CoA ligase (pentanoate / valerate transport via vectoral Co-A coupling), encoded by PP_2213 or (fadD-I or fadD-II).
- H2O + Pentanoyl-CoA → CoA + H+ + Pentanoate in the cytosol. Fatty acid CoA thioesterase  pentanoate, encoded by tesB.
- ATP + CoA + Pentanoate → AMP + Diphosphate + Pentanoyl-CoA in the cytosol. Fatty acid  CoA ligase  pentanoate, encoded by fadD-I or fadD-II.
- FAD + Pentanoyl-CoA ⇌ FADH2 + Pent-2-enoyl-CoA in the cytosol. Acyl-CoA dehydrogenase (pentanoyl-CoA), encoded by fadE or acd.
- 3-Hydroxypentoyl-CoA ⇌ H2O + Pent-2-enoyl-CoA in the cytosol. 3-hydroxyacyl-CoA dehydratase (3-hydroxypentanoyl-CoA), encoded by fadB or PP_2217.
- ATP [cytosol] + CoA [cytosol] + H+ [periplasm] + Hexanoate (n-C6:0) [periplasm] → AMP [cytosol] + H+ [cytosol] + Hexanoyl-CoA (n-C6:0CoA) [cytosol] + Diphosphate [cytosol]. Fatty-acid-CoA ligase (hexanoate transport via vectoral Co-A coupling), encoded by (fadD-I or fadD-II) or PP_2213.
- H2O + Hexanoyl-CoA (n-C6:0CoA) → CoA + H+ + Hexanoate (n-C6:0) in the cytosol. Fatty-acid-CoA thioesterase (hexanoate), encoded by tesB.
- ATP + CoA + Hexanoate (n-C6:0) → AMP + Hexanoyl-CoA (n-C6:0CoA) + Diphosphate in the cytosol. Fatty acid  CoA ligase  hexanoate, encoded by fadD-I or fadD-II.
- FAD + Hexanoyl-CoA (n-C6:0CoA) ⇌ FADH2 + Trans-Hex-2-enoyl-CoA in the cytosol. Acyl-CoA dehydrogenase (hexanoyl-CoA) (EC 1.3.99.3), encoded by acd or fadE or PP_2048 or PP_2039.
- (S)-3-Hydroxyhexanoyl-CoA ⇌ H2O + Trans-Hex-2-enoyl-CoA in the cytosol. 3-hydroxyacyl-CoA dehydratase (3-hydroxyhexanoyl-CoA) (EC 4.2.1.17, 4.2.1.74), encoded by PP_2217 or fadB or PP_2047.
- ATP [cytosol] + CoA [cytosol] + H+ [periplasm] + Heptanoate [periplasm] → AMP [cytosol] + H+ [cytosol] + Heptanoyl-COA [cytosol] + Diphosphate [cytosol]. Fatty acid  CoA ligase  heptanoate transport via vectoral Co A coupling, encoded by PP_2213 or (fadD-I or fadD-II).
- H2O + Heptanoyl-COA → CoA + H+ + Heptanoate in the cytosol. Fatty acid CoA thioesterase  heptanoate, encoded by tesB.
- ATP + CoA + Heptanoate → AMP + Heptanoyl-COA + Diphosphate in the cytosol. Acyl-CoA synthetase (7:0), encoded by fadD-I or fadD-II.
- FAD + Heptanoyl-COA ⇌ FADH2 + Hep 2 enoyl CoA in the cytosol. Acyl CoA dehydrogenase  heptanoyl CoA, encoded by fadE.
- H2O + Hep 2 enoyl CoA ⇌ 3 Hydroxyheptanoyl CoA in the cytosol. 3 hydroxyacyl CoA dehydratase  3 hydroxyheptanoyl CoA, encoded by fadB or PP_2217.
- 3 Hydroxyheptanoyl CoA + NAD+ → 3 oxoheptanoyl CoA + H+ + NADH in the cytosol. 3 hydroxyacyl CoA dehydrogenase   3 oxoheptaryl CoA, encoded by fadB or fadBA.
- 3 oxoheptanoyl CoA + CoA → Acetyl-CoA + Pentanoyl-CoA in the cytosol. Acetyl CoA C acyltransferase  3 oxoheptaryl CoA, encoded by pcaF-II or PP_2215.
- ATP [cytosol] + CoA [cytosol] + H+ [periplasm] + Octanoate (n-C8:0) [periplasm] → AMP [cytosol] + H+ [cytosol] + Octanoyl-CoA (n-C8:0CoA) [cytosol] + Diphosphate [cytosol]. Fatty-acid-CoA ligase (octanoate transport via vectoral Co-A coupling), encoded by (fadD-I or fadD-II) or PP_2213.
- H2O + Octanoyl-CoA (n-C8:0CoA) → CoA + H+ + Octanoate (n-C8:0) in the cytosol. Fatty-acid-CoA thioesterase (octanoate), encoded by tesB.
- ATP + CoA + Octanoate (n-C8:0) → AMP + Octanoyl-CoA (n-C8:0CoA) + Diphosphate in the cytosol. Fatty-acid--CoA ligase (octanoate) (EC 6.2.1.3), encoded by fadD-I or fadD-II.
- ATP [cytosol] + CoA [cytosol] + H+ [periplasm] + Nonanoate [periplasm] → AMP [cytosol] + H+ [cytosol] + Nonanoyl CoA [cytosol] + Diphosphate [cytosol]. Fatty acid  CoA ligase  nonanoic acid transport via vectoral Co A coupling, encoded by PP_2213 or (fadD-I or fadD-II).
- H2O + Nonanoyl CoA → CoA + H+ + Nonanoate in the cytosol. Fatty acid CoA thioesterase  nonanoate, encoded by tesB.
- ATP + CoA + Nonanoate → AMP + Nonanoyl CoA + Diphosphate in the cytosol. Fatty acid  CoA ligase  nonanoic acid, encoded by fadD-I or fadD-II.
- FAD + Nonanoyl CoA ⇌ FADH2 + Nona 2 enoyl CoA in the cytosol. Acyl CoA dehydrogenase  nonanoyl CoA, encoded by fadE.
- H2O + Nona 2 enoyl CoA ⇌ 3 Hydroxynonanoyl CoA in the cytosol. 3 hydroxyacyl CoA dehydratase  3 hydroxynonanoyl CoA, encoded by PP_2217 or fadB.
- 3 Hydroxynonanoyl CoA + NAD+ → 3 Oxononanoyl CoA + H+ + NADH in the cytosol. 3 hydroxyacyl CoA dehydrogenase  3 oxononaryl CoA, encoded by fadB or fadBA.
- 3 Oxononanoyl CoA + CoA → Acetyl-CoA + Heptanoyl-COA in the cytosol. Acetyl CoA C acyltransferase  3 oxononaryl CoA, encoded by pcaF-II or PP_2215.
- ATP [cytosol] + CoA [cytosol] + H+ [periplasm] + 10 Phenyldecanoic acid [periplasm] → AMP [cytosol] + H+ [cytosol] + Phenyl Decanoyl CoA Phe C100CoA [cytosol] + Diphosphate [cytosol]. Fatty acid  CoA ligase  Phenyl decanoate transport via vectoral Co A coupling, encoded by (fadD-I or fadD-II) or PP_2213.
- FAD + Phenyl Decanoyl CoA Phe C100CoA ⇌ FADH2 + Phenyl deca 2 enoyl CoA in the cytosol. Acyl CoA dehydrogenase  Phenyldecanoyl CoA, encoded by fadE or PP_0368.

Subsystem: Fatty Acid Metabolism